# ADP-L- glycero -β-D- manno -heptose biosynthesis (PWY0-1241)

Organism: Pseudomonas aeruginosa PAO1
Source: PAMDB

## Proteins
Bifunctional protein hldE (hldE, PA4996); conserved hypothetical protein (PA0006); ADP-L-glycero-D-manno-heptose-6-epimerase (hldD, PA3337); sedoheptulose 7-phosphate isomerase GmhA (PA4425)

## Metabolites
D-sedoheptulose+7-phosphate; ADP-L-glycero-beta-D-manno-heptose; H2O; phosphate; D-glycero-beta-D-manno-heptose+1-phosphate; ADP-D-glycero-beta-D-manno-heptose; diphosphate; ATP; H+; D-glycero-beta-D-manno-heptose+1,7-bisphosphate; ADP